Kinetic measurements of one enzymatic reaction
Arabidopsis thaliana: With NAD(+) or NADP(+) as acceptor (EC 1.1.1), At2g29150 (Q9ZW03). Source: Substrate flexibility and reaction specificity of tropinone reductase-like short-chain dehydrogenases (PMID 24583623).
  - forward direction; recombinant; pH 5, 30 °C; concentration(3-Methylcyclohexanone) 0.005 M, concentration(NADPH) 1e-05 to 0.0004 M, kcat 0.35 ± 0.004 s^-1, Km(NADPH) 7.1e-06 ± 1.4e-06 M, kcat/Km(NADPH) 4.93e+04 M^-1 s^-1
  - reverse direction; recombinant; pH 9.5, 30 °C; concentration(NADP+) 1e-05 to 0.001 M, kcat/Km(NADP+) 4190 M^-1 s^-1, Km(NADP+) 4.8e-06 ± 4e-07 M, kcat 0.02 ± 0.0002 s^-1, concentration(3-Methylcyclohexanol) 0.005 M
  - forward direction; recombinant; pH 5, 30 °C; concentration(3-Methylcyclohexanone) 1e-05 to 0.005 M, Km(3-Methylcyclohexanone) 0.0005595 ± 4.65e-05 M, concentration(NADPH) 0.0002 M, kcat/Km(3-Methylcyclohexanone) 610 M^-1 s^-1, kcat 0.34 ± 0.007 s^-1
  - reverse direction; recombinant; pH 9.5, 30 °C; kcat/Km(3-Methylcyclohexanol) 60 M^-1 s^-1, concentration(3-Methylcyclohexanol) 1e-05 to 0.005 M, concentration(NADP+) 0.0002 M, kcat 0.02 ± 0.0003 s^-1, Km(3-Methylcyclohexanol) 0.0003152 ± 1.42e-05 M
Arabidopsis thaliana: With NAD(+) or NADP(+) as acceptor (EC 1.1.1), TRI (Q9ZW16). Source: Substrate flexibility and reaction specificity of tropinone reductase-like short-chain dehydrogenases (PMID 24583623).
  - forward direction; recombinant; pH 5, 30 °C; concentration(3-Methylcyclohexanone) 0.005 M, Km(NADPH) 0.0002972 ± 4.5e-05 M, concentration(NADPH) 1e-05 to 0.0004 M, kcat 0.7 ± 0.01 s^-1, kcat/Km(NADPH) 2360 M^-1 s^-1
Arabidopsis thaliana: With NAD(+) or NADP(+) as acceptor (EC 1.1.1), SAG13 (Q9ZW18). Source: Substrate flexibility and reaction specificity of tropinone reductase-like short-chain dehydrogenases (PMID 24583623).
  - forward direction; recombinant; pH 5, 30 °C; kcat 1.06 ± 0.02 s^-1, kcat/Km(NADPH) 3.522e+04 M^-1 s^-1, Km(NADPH) 3.01e-05 ± 2.6e-06 M, concentration(NADPH) 1e-05 to 0.0004 M, concentration(3-Methylcyclohexanone) 0.005 M
  - reverse direction; recombinant; pH 8, 30 °C; concentration(NADP+) 1e-05 to 0.001 M, kcat/Km(NADP+) 7410 M^-1 s^-1, Km(NADP+) 3.78e-05 ± 2.3e-06 M, concentration(3-Methylcyclohexanol) 0.005 M, kcat 0.28 ± 0.003 s^-1
  - forward direction; recombinant; pH 5, 30 °C; concentration(NADPH) 0.0002 M, kcat 1.61 ± 0.03 s^-1, Km(3-Methylcyclohexanone) 0.0005049 ± 3.37e-05 M, concentration(3-Methylcyclohexanone) 1e-05 to 0.005 M, kcat/Km(3-Methylcyclohexanone) 3190 M^-1 s^-1
  - reverse direction; recombinant; pH 8, 30 °C; kcat 0.17 ± 0.002 s^-1, concentration(NADP+) 0.0002 M, kcat/Km(3-Methylcyclohexanol) 460 M^-1 s^-1, concentration(3-Methylcyclohexanol) 1e-05 to 0.005 M, Km(3-Methylcyclohexanol) 0.0003734 ± 1.88e-05 M
Cochlearia officinalis: With NAD(+) or NADP(+) as acceptor (EC 1.1.1), TR (A7DY56). Source: Substrate flexibility and reaction specificity of tropinone reductase-like short-chain dehydrogenases (PMID 24583623).
  - forward direction; recombinant; pH 5, 30 °C; kcat 1.01 ± 0.03 s^-1, kcat/Km(NADPH) 1.29e+04 M^-1 s^-1, concentration(NADPH) 1e-05 to 0.0004 M, concentration(3-Methylcyclohexanone) 0.005 M, Km(NADPH) 7.83e-05 ± 7.9e-06 M
  - reverse direction; recombinant; pH 9.5, 30 °C; Km(NADP+) 2.79e-05 ± 1.8e-06 M, concentration(3-Methylcyclohexanol) 0.005 M, kcat 0.16 ± 0.002 s^-1, concentration(NADP+) 1e-05 to 0.001 M, kcat/Km(NADP+) 5730 M^-1 s^-1
  - forward direction; rate law Uncompetitive substrate inhibition; recombinant; pH 5, 30 °C; concentration(3-Methylcyclohexanone) 1e-05 to 0.005 M, Km(3-Methylcyclohexanone) 2.41e-05 ± 3.2e-06 M, kcat 2.34 ± 0.09 s^-1, kcat/Km(3-Methylcyclohexanone) 9.71e+04 M^-1 s^-1, concentration(NADPH) 0.0002 M
  - reverse direction; recombinant; pH 9.5, 30 °C; kcat/Km(3-Methylcyclohexanol) 2970 M^-1 s^-1, concentration(3-Methylcyclohexanol) 1e-05 to 0.005 M, concentration(NADP+) 0.0002 M, kcat 0.17 ± 0.002 s^-1, Km(3-Methylcyclohexanol) 5.72e-05 ± 2.6e-06 M
Cochlearia officinalis: tropinone reductase I (EC 1.1.1.206), TR (A7DY56). Source: The functional divergence of short-chain dehydrogenases involved in tropinone reduction (PMID 18221363).
  - forward direction; rate law Michaelis-Menten; recombinant; pH 6.4, 30 °C; Km(3-Methylcyclohexanone) 1.3e-05 ± 1.97e-06 M, Vmax 2.167e-05 ± 8.38e-07 katal g^-1, concentration(3-Methylcyclohexanone) 1e-05 to 0.025 M, kcat/Km(3-Methylcyclohexanone) 5171 M^-1 s^-1, concentration(NADPH) 0.0002 M, concentration(unknown compound) 0.001 to 0.05 mg/ml

Reaction: H+ + NADPH + 3-Methylcyclohexanone <-> NADP+ + 3-Methylcyclohexanol (SABIO-RK)